Organism: Homo sapiens
Source: PhosphoSitePlus regulatory sites

Modified sites with a known effect (1):
- T421 phosphorylation: DVLKRAAtKKSRNDL | function: activity, inhibited | PMID 11053424

Protein: CACNA1B (calcium voltage-gated channel subunit alpha1 B)
Protein type: Channel, calcium; Membrane protein, integral; Membrane protein, multi-pass
UniProt: Q00975
